Organism: Escherichia coli K-12 MG1655
EC: 5.2.1.8
Location: Periplasm.
General function: Posttranslational modification, protein turnover, chaperones
Specific function: Chaperone involved in the correct folding and assembly of outer membrane proteins, such as ompA, ompF and lamB. It recognizes specific patterns of aromatic residues and the orientation of their side chains, which are found more frequently in integral outer membrane proteins. May act in both early periplasmic and late outer membrane-associated steps of protein maturation. Essential for the survival of E.coli in stationary phase. Required for pilus biogenesis

## Reactions
Peptidylproline (omega = 180) <=> Peptidylproline (omega = 0)

## Pathways
Operon: 16S ribosomal RNA modification & chaperone (PW001877)

## Gene Ontology
Function: catalytic activity; isomerase activity

## References
PMID 11226178, PMID 12429090, PMID 14506253, PMID 9278503, PMID 16738553, PMID 15840585, PMID 16267292, PMID 8626309, PMID 9298646, PMID 8878048, PMID 2670894, PMID 8985185, PMID 2165476, PMID 9600841, PMID 1630901

Protein: Chaperone surA (surA, b0053, UniProt P0ABZ6); also called Peptidyl-prolyl cis-trans isomerase surA, PPIase surA, Rotamase surA, Survival protein A